# Urokinase Action Pathway (SMP0000284, PW000306)

Organism: Homo sapiens
Category: Metabolite Pathway / Drug Action

## Summary
Urokinase is an enzyme that is part of the thrombolytics drug class, used to dissolve or break down blood clots. Urokinase activates plasminogen. Then zooming in even further to the endoplasmic reticulum within the liver, vitamin K1 2,3-epoxide uses vitamin K epoxide reductase complex subunit 1 to become reduced vitamin K (phylloquinone), and then back to vitamin K1 2,3-epoxide continually through vitamin K-dependent gamma-carboxylase. This enzyme also catalyzes precursors of prothrombin and coagulation factors VII, IX and X to prothrombin, and coagulation factors VII, IX and X. From there, these precursors and factors leave the liver cell and enter into the blood capillary bed. Once there, prothrombin is catalyzed into the protein complex prothrombinase complex which is made up of coagulation factor Xa/coagulation factor Va (platelet factor 3). These factors are joined by coagulation factor V. Through the two factors coagulation factor Xa and coagulation factor Va, thrombin is produced, which then uses fibrinogen alpha, beta, and gamma chains to create fibrin (loose). This is then turned into coagulation factor XIIIa, which is activated through coagulation factor XIII A and B chains. From here, fibrin (mesh) is produced which interacts with endothelial cells to cause coagulation. Plasmin is then created from fibrin (mesh), then joined by tissue-type plasminogen activator (urokinase) through plasminogen, and creates fibrin degradation products. These are enzymes that stay in your blood after your body has dissolved a blood clot. Coming back to the factors transported from the liver, coagulation factor X is catalyzed into a group of enzymes called the tenase complex: coagulation factor IX and coagulation factor VIIIa (platelet factor 3). This protein complex is also contributed to by coagulation factor VIII, which through prothrombin is catalyzed into coagulation factor VIIIa. From there, this protein complex is catalyzed into prothrombinase complex, the group of proteins mentioned above, contributing to the above process ending in fibrin degradation products. Another enzyme transported from the liver is coagulation factor IX which becomes coagulation factor IXa, part of the tense complex, through coagulation factor XIa. Coagulation factor XIa is produced through coagulation factor XIIa which converts coagulation XI to become coagulation factor XIa. Coagulation factor XIIa is introduced through chain of activation starting in the endothelial cell with collagen alpha-1 (I) chain, which paired with coagulation factor XII activates coagulation factor XIIa. It is also activated through plasma prekallikrein and coagulation factor XIIa which activate plasma kallikrein, which then pairs with coagulation factor XII simultaneously with the previous collagen chain pairing to activate coagulation XIIa. Lastly, the previously transported coagulation factor VII and tissue factor coming from a vascular injury work together to activate tissue factor: coagulation factor VIIa. This enzyme helps coagulation factor X catalyze into coagulation factor Xa, to contribute to the prothrombinase complex and complete the pathway.

## Proteins
Urokinase; Coagulation factor V (F5, P12259); Plasminogen (PLG, P00747); Coagulation factor X (F10, P00742); Vitamin K epoxide reductase complex subunit 1 (VKORC1, Q9BQB6); Fibrinogen gamma chain (FGG, P02679); Coagulation factor VII (F7, P08709); Coagulation factor VIII (F8, P00451); Coagulation factor IX (F9, P00740); Tissue factor (F3, P13726); Collagen alpha-1(I) chain (COL1A1, P02452); Coagulation factor XII (F12, P00748); Coagulation factor XIII A chain (F13A1, P00488); Precursors of Prothrombin and coagulation factors VII, IX, ad X (F2, P00734); Prothrombin and coagulation factors VII, IX and X (F2, P00734); Coagulation factor XI (F11, P03951); Prothrombin (F2, P00734); Plasma kallikrein (KLKB1, P03952); Tissue-type plasminogen activator (PLAT, P00750); Coagulation factor XIII B chain (F13B, P05160); Fibrinogen alpha chain (FGA, P02671); Fibrinogen beta chain (FGB, P02675); Vitamin K-dependent gamma-carboxylase (GGCX, P38435)

## Metabolites
Reduced Vitamin K (phylloquinone); Vitamin K1 2,3-epoxide

## Reactions
1. Plasminogen (PLG) => Plasminogen (PLG) (the change is not specified); enzyme: Tissue-type plasminogen activator (PLAT); EC 3.4.21.68; in Extracellular Space
2. Coagulation factor V (F5) => Coagulation factor V (F5) (the change is not specified); enzyme: Prothrombin (F2); EC 3.4.21.5; in Extracellular Space
3. Coagulation factor VIII (F8) => Coagulation factor VIII (F8) (the change is not specified); enzyme: Prothrombin (F2); EC 3.4.21.5; in Extracellular Space
4. Coagulation factor X (F10) => Coagulation factor X (F10) (the change is not specified); enzyme: Tenase complex (F8, F9), Tissue factor:Coagulation factor VIIa (F7, F3); EC 3.4.21.22; in Extracellular Space
5. Prothrombin (F2) => Prothrombin (F2) (the change is not specified); in Extracellular Space
6. Coagulation factor XI (F11) => Coagulation factor XI (F11) (the change is not specified); enzyme: Coagulation factor XII (F12); EC 3.4.21.38
7. Coagulation factor IX (F9) => Coagulation factor IX (F9) (the change is not specified); enzyme: Coagulation factor XI (F11); EC 3.4.21.27; in Extracellular Space
8. Precursors of Prothrombin and coagulation factors VII, IX, ad X (F2) => Prothrombin and coagulation factors VII, IX and X (F2); enzyme: Vitamin K-dependent gamma-carboxylase (GGCX); EC 4.1.1.90; in Extracellular Space
9. Transport: Prothrombin and coagulation factors VII, IX and X (F2) => Prothrombin and coagulation factors VII, IX and X (F2)
10. Fibrinogen (FGA, FGB, FGG) => Fibrin (loose) (FGA, FGB, FGG); enzyme: Prothrombin (F2); EC 3.4.21.5; in Extracellular Space
11. Fibrin (loose) (FGA, FGB, FGG) => Fibrin (mesh) (FGA, FGB, FGG); enzyme: Coagulation factor XIIIa (F13B, F13A1); EC 2.3.2.13; in Extracellular Space
12. Fibrin (mesh) (FGA, FGB, FGG) => Fibrin degradation products (FGA, FGB, FGG); enzyme: Plasminogen (PLG); EC 3.4.21.7; in Extracellular Space
13. Reduced Vitamin K (phylloquinone) => Vitamin K1 2,3-epoxide; enzyme: Vitamin K-dependent gamma-carboxylase (GGCX); EC 4.1.1.90
14. Vitamin K1 2,3-epoxide => Reduced Vitamin K (phylloquinone); enzyme: Vitamin K epoxide reductase complex subunit 1 (VKORC1); EC 1.1.4.1

## Regulation
Activation (+): Urokinase [Extracellular Space]; Urokinase inhibition of Plasminogen; Plasminogen (PLG) [Extracellular Space]
Activation (+): Collagen alpha-1(I) chain (COL1A1) [Extracellular Space]; Coagulation factor XII (F12) [Extracellular Space]; XII activated to XIIa by Collagen
Activation (+): Coagulation factor XII (F12) [Extracellular Space]; XII activated to XIIa by Plasma kallikrein; Plasma kallikrein (KLKB1) [Extracellular Space]
Activation (+): Coagulation factor XII (F12) [Extracellular Space]; Plasma prekallikrein activated to Plasma kallikrein by XIIa; Plasma kallikrein (KLKB1) [Extracellular Space]; Plasma kallikrein (KLKB1)
Activation (+): Coagulation factor XIII B chain (F13B); Coagulation factor XIIIa (F13B, F13A1); Coagulation factor XIII A chain (F13A1); Coagulation factor XIII A and B activate to Coagulation factor XIIIa
Activation (+): Tissue factor:Coagulation factor VIIa (F7, F3); Coagulation factor VII (F7); Tissue factor (F3); Activate Coagulatin factor VII to VIIa by binding to Tissue Factor

## Linked pathways
Activate Coagulatin factor VII to VIIa by binding to Tissue Factor; Urokinase inhibition of Plasminogen; Coagulation factor XIII A and B activate to Coagulation factor XIIIa; XII activated to XIIa by Collagen; XII activated to XIIa by Plasma kallikrein; Plasma prekallikrein activated to Plasma kallikrein by XIIa

## References
PMID 18520712, PMID 12173205, PMID 2318848, PMID 3030813, PMID 14574404, PMID 2888762